Text mining of the figure suggests these Homo sapiens genes: COP1, MYB

Caption: Proposed mechanism for UV-B signaling pathway in flavonoid biosynthesis.
Paper: A Review of Strawberry Photobiology and Fruit Flavonoids in Controlled Environments. Rachael Warner, et al. Front Plant Sci. 2021;12:611893. PMC7902047, F2
Pathway figure: Proposed mechanism for UV-B signaling pathway in flavonoid biosynthesis
